Data on one enzyme class from the literature (BRENDA) (part 5 of 10)
Reaction: L-glutaminyl-peptide = 5-Oxoprolyl-peptide + NH3

KM:
- Michaelis-Menten kinetics; Homo sapiens [Pozzi 2018]
- 0.014 mM for H-Gln-Val-Ala-OH (pH 8.0, 30°C); Arabidopsis thaliana [Schilling 2007a]
- 0.014 mM for L-Gln-L-Val-L-Ala-NH2 (pH 8.0, 30°C); Arabidopsis thaliana [Schilling 2007a]
- 0.017 mM for H-Gln-7-amido-4-methylcoumarin (pH 8.0, 30°C); Homo sapiens [Cynis 2008b]
- 0.019 mM for glucagon(3-29) (pH 6.0, 30°C, 1% DMSO); Homo sapiens [Schilling 2004]
- 0.0218 mM for L-glutaminyl 2-naphthylamide (at pH 8.0 and 25°C); Ixodes scapularis [Huang 2014]
- 0.023 mM for [Gln1]-neurotensin (pH 8.0, 30°C); Carica papaya [Schilling 2003a]
- 0.028 mM for H-Gln-beta-naphthylamide (pH 8.0, 30°C); Arabidopsis thaliana [Schilling 2007a]
- 0.028 mM for L-Gln-2-naphthylamide (pH 8.0, 30°C); Arabidopsis thaliana [Schilling 2007a]
- 0.029 mM for QEYF (protein expressed in Pichia pastoris, pH 8.0, 30°C); Mus musculus [Stephan 2009]
- 0.03 mM for L-glutaminyl-7-amido-4-methylcoumarin (protein expressed in Pichia pastoris, pH 8.0, 30°C); Mus musculus [Stephan 2009]
- 0.03 mM for L-glutaminyl-7-amido-4-methylcoumarin (protein version: shortened N-terminus, I73N/C369A, His-tagged, pH 8.0, 30°C, similar value with other protein versions); Homo sapiens [Stephan 2009]
- 0.031 mM for [Gln1]-gastrin (pH 8.0, 30°C); Homo sapiens [Schilling 2003a]
- 0.032 mM for L-glutaminyl-beta-naphthylamide (protein expressed in Pichia pastoris, pH 8.0, 30°C); Mus musculus [Stephan 2009]
- 0.032 mM for N1-naphthalen-2-yl-L-glutamamide (pH 8.0, 30°C, 0.5 M KCl); Carica papaya [Schilling 2003a]
- 0.033 mM for [Gln1]-gastrin (pH 8.0, 30°C); Carica papaya [Schilling 2003a]
- 0.034 mM for Gln-Lys-Arg-Leu-NH2 (pH 8.0, 30°C, 0.5 M KCl); Homo sapiens [Schilling 2003a]
- 0.035 mM for L-glutaminyl-beta-naphthylamide (protein version: shortened N-terminus, I73N/C369A, His-tagged, pH 8.0, 30°C, similar value with other protein versions); Homo sapiens [Stephan 2009]
- 0.036 mM for H-Gln-beta-naphthylamide (pH 8.0, 30°C); Homo sapiens [Cynis 2008b]
- 0.037 mM for [Gln1]-neurotensin (pH 8.0, 30°C); Homo sapiens [Schilling 2003a]
- 0.038 mM for Gln-beta-naphthylamine (pH 8.0, 30°C); Carica papaya [Schilling 2003a]
- 0.039 mM for Gln-Glu-Ala-Phe-NH2 (pH 8.0, 30°C); Homo sapiens [Schilling 2003a]
- 0.039 mM for L-Gln-2-naphthylamide (mutant enzyme E45Q, at pH 7.0 at 25°C); Xanthomonas campestris [Huang 2010]
- 0.04 mM for L-Gln-2-naphthylamide (pH 8.0, 30°C); Mus musculus [Schilling 2005]
- 0.04 mM for QEYF (protein version: shortened N-terminus, I73N/C369A, His-tagged, pH 8.0, 30°C, similar value with other protein versions); Homo sapiens [Stephan 2009]
- 0.041 mM for Gln-Gln-Tyr-Phe-NH2 (pH 8.0, 30°C); Homo sapiens [Schilling 2003a]
- 0.042 mM for Gln 7-amido-4-methylcoumarin (pH 8.0, 30°C); Carica papaya [Schilling 2003a]
- 0.044 mM for Gln-Gln (pH 8.0, 30°C); Carica papaya [Schilling 2003a]
- 0.045 mM for Gln-Gln-Tyr-Phe-NH2 (pH 8.0, 30°C); Carica papaya [Schilling 2003a]
- 0.047 mM for Gln-Glu-Tyr-Phe-NH2 (pH 8.0, 30°C); Homo sapiens [Schilling 2003a]
- 0.048 mM for L-Gln-7-amido-4-methylcoumarin (pH 8.0, 30°C); Mus musculus [Schilling 2005]
- 0.05 mM for Gln-Trp-Ala-NH2 (pH 8.0, 30°C); Homo sapiens [Schilling 2003a]
- 0.05 mM for L-Gln-7-amido-4-methylcoumarin (in 0.1 M MES, pH 7.5, temperature not specified in the publication); Myxococcus xanthus [Carrillo 2010]
- 0.051 mM for L-glutaminyl-4-methylcoumarinylamide (30°C, recombinant enzyme, expressed in Pichia pastoris); Homo sapiens [Schilling 2002]
- 0.053 mM for [Gln1]-gonadotropin releasing-hormone (pH 8.0, 30°C); Homo sapiens [Schilling 2003a]
- 0.053 mM for Gln-Lys-Arg-Leu-NH2 (pH 8.0, 30°C, 0.5 M KCl); Carica papaya [Schilling 2003a]
- 0.053 mM for H-Gln-Gln-OH (pH 8.0, 30°C); Arabidopsis thaliana [Schilling 2007a]
- 0.053 mM for L-Gln-L-Gln (pH 8.0, 30°C); Arabidopsis thaliana [Schilling 2007a]
- 0.054 mM for [Gln1]-gonadotropin releasing-hormone (pH 8.0, 30°C); Carica papaya [Schilling 2003a]
- 0.054 mM for Gln-7-amido-4-methylcoumarin (pH 8.0, 30°C); Homo sapiens [Schilling 2003a]
- 0.054 mM for Gln-Lys-Arg-Leu-NH2 (pH 8.0, 30°C); Homo sapiens [Schilling 2003a]
- 0.055 mM for Gln-Arg-Tyr-Phe-NH2 (pH 8.0, 30°C); Homo sapiens [Schilling 2003a]
- 0.055 mM for Gln-Glu-Asp-Leu-NH2 (pH 8.0, 30°C); Homo sapiens [Schilling 2003a]
- 0.055 mM for Gln-Ser-Tyr-Phe-NH2 (pH 8.0, 30°C); Homo sapiens [Schilling 2003a]
- 0.056 mM for Gln-Trp-Ala-NH2 (pH 8.0, 30°C, 0.5 M KCl); Homo sapiens [Schilling 2003a]
- 0.056 mM for H-Gln-beta-naphthylamide (pH 8.0, 30°C); Solanum tuberosum [Schilling 2007a]
- 0.056 mM for L-Gln-2-naphthylamide (pH 8.0, 30°C); Solanum tuberosum [Schilling 2007a]
- 0.058 mM for Gln-2-naphthylamide (pH 8.0, 25°C, wild-type enzyme); Homo sapiens [Huang 2008]
- 0.058 mM for Gln-Tyr-Ala (protein expressed in Pichia pastoris, pH 8.0, 30°C); Mus musculus [Stephan 2009]
- 0.06 mM for Gln-Phe-Ala (protein expressed in Pichia pastoris, pH 8.0, 30°C); Mus musculus [Stephan 2009]
- 0.06 mM for H-Gln-Lys-Arg-Leu-NH2 (pH 8.0, 30°C); Arabidopsis thaliana [Schilling 2007a]
- 0.06 mM for L-Gln-L-Lys-L-Arg-L-Leu-NH2 (pH 8.0, 30°C); Arabidopsis thaliana [Schilling 2007a]
- 0.06 mM for L-glutaminyl-2-naphthylamide (30°C, recombinant enzyme, expressed in Pichia pastoris); Homo sapiens [Schilling 2002]
- 0.061 mM for Gln-Glu-Asp-Leu-NH2 (pH 8.0, 30°C, 0.5 M KCl); Homo sapiens [Schilling 2003a]
- 0.063 mM for Gln-Tyr-Ala (pH 8.0, 30°C); Carica papaya [Schilling 2003a]
- 0.063 mM for gonadotropin releasing hormone; Bos taurus [Fischer 1987]
- 0.063 mM for N1-naphthalen-2-yl-L-glutamamide (pH 8.0, 30°C, 0.5 M KCl); Homo sapiens [Schilling 2003a]
- 0.065 mM for Gln-Ala-Ala-Ala-Ala-NH2 (pH 8.0, 30°C); Homo sapiens [Schilling 2003a]
- 0.065 mM for Gln-Arg-Gly-Ile-NH2 (pH 8.0, 30°C, 0.5 M KCl); Carica papaya [Schilling 2003a]
- 0.065 mM for H-Gln-Glu-Tyr-Phe-NH2 (30°C); Drosophila melanogaster [Schilling 2007b]
- 0.068 mM for Gln-His-Tyr-Phe-NH2 (pH 8.0, 30°C); Homo sapiens [Schilling 2003a]
- 0.069 mM for Gln-Glu-Tyr-Ala-NH2 (pH 8.0, 30°C); Homo sapiens [Schilling 2003a]
- 0.069 mM for Gln-Phe-Ala-NH2 (pH 8.0, 30°C); Homo sapiens [Schilling 2003a]
- 0.07 mM for Gln-beta-naphthylamide (pH 8.0, 30°C); Homo sapiens [Schilling 2003a]
- 0.072 mM for Gln-Trp-Ala-NH2 (pH 8.0, 30°C, 0.5 M KCl); Carica papaya [Schilling 2003a]
- 0.072 mM for L-Gln-L-Trp-L-Ala-NH2 (pH 8.0, 30°C); Mus musculus [Schilling 2005]
- 0.077 mM for Gln-Glu-Ala-Ala-NH2 (pH 8.0, 30°C); Homo sapiens [Schilling 2003a]
- 0.078 mM for Gln-Trp-Ala-NH2 (pH 8.0, 30°C); Carica papaya [Schilling 2003a]
- 0.079 mM for Gln-Ala-Ala-Ser-Ala-Ala-NH2 (pH 8.0, 30°C); Homo sapiens [Schilling 2003a]
- 0.079 mM for Gln-Glu-Tyr-NH2 (pH 8.0, 30°C); Homo sapiens [Schilling 2003a]
- 0.08 mM for Gln-Tyr-Ala (protein version: shortened N-terminus, I73N/C369A, His-tagged, pH 8.0, 30°C, similar value with other protein versions); Homo sapiens [Stephan 2009]
- 0.08 mM for H-Gln-7-amido-4-methylcoumarin (pH 8.0, 30°C); Arabidopsis thaliana [Schilling 2007a]
- 0.08 mM for H-Gln-Glu-Ala-Phe-NH2 (pH 8.0, 30°C); Arabidopsis thaliana [Schilling 2007a]
- 0.08 mM for H-Gln-Lys-Arg-Leu-NH2 (30°C); Drosophila melanogaster [Schilling 2007b]
- 0.08 mM for L-Gln-7-amido-4-methylcoumarin (pH 8.0, 30°C); Arabidopsis thaliana [Schilling 2007a]
- 0.08 mM for L-Gln-L-Glu-L-Ala-L-Phe-NH2 (pH 8.0, 30°C); Arabidopsis thaliana [Schilling 2007a]
- 0.081 mM for Gln-Glu-Ala-Phe-NH2 (pH 8.0, 30°C); Carica papaya [Schilling 2003a]
- 0.084 mM for L-gamma-glutamylcyclopentylamine (pH and temperature not specified in the publication); Oryctolagus cuniculus [Bowser 2013]
- 0.086 mM for H-Gln-Glu-Tyr-Phe-NH2 (pH 8.0, 30°C); Arabidopsis thaliana [Schilling 2007a]
- 0.086 mM for L-Gln-L-Glu-L-Tyr-L-Phe-NH2 (pH 8.0, 30°C); Arabidopsis thaliana [Schilling 2007a]
- 0.087 mM for [Gln1]-fertilization promoting peptide (pH 8.0, 30°C); Homo sapiens [Schilling 2003a]
- 0.087 mM for Gln(3)-amyloid-beta peptide 3-11 amide (pH 6.0, 30°C, in absence of DMSO); Homo sapiens [Schilling 2004]
- 0.087 mM for Gln-Ala-Ala-NH2 (pH 8.0, 30°Cl); Homo sapiens [Schilling 2003a]
- 0.088 mM for [Gln1,Gly4]-thyrotropin releasing hormone; Bos taurus [Fischer 1987]
- 0.089 mM for Gln(3)-amyloid-beta peptide 3-40 amide (pH 6.0, 30°C, 1% DMSO); Homo sapiens [Schilling 2004]
- 0.09 mM for [Gln1]-thyrotropin releasing-hormone (pH 8.0, 30°C); Homo sapiens [Schilling 2003a]
- 0.09 mM for Gln-Gln; Carica papaya [Gololobov 1996]
- 0.09 mM for Gln-His-Pro-NH2 (30°C, recombinant enzyme, expressed in Pichia pastoris); Homo sapiens [Schilling 2002]
- 0.091 mM for Gln-Arg-Gly-Ile-NH2 (pH 8.0, 30°C, 0.5 M KCl); Homo sapiens [Schilling 2003a]
- 0.091 mM for S-(n-butylcarbamyl)-L-cysteine (pH and temperature not specified in the publication); Oryctolagus cuniculus [Bowser 2013]
- 0.092 mM for Gln-Gln (protein expressed in Pichia pastoris, pH 8.0, 30°C); Mus musculus [Stephan 2009]
- 0.092 mM for Gln-His-Tyr-Phe-NH2 (pH 8.0, 30°C); Carica papaya [Schilling 2003a]
- 0.093 mM for S-(n-propylcarbamyl)-L-cysteine (pH and temperature not specified in the publication); Oryctolagus cuniculus [Bowser 2013]
- 0.094 mM for Gln-Glu (pH 8.0, 30°C, 0.5 M KCl); Carica papaya [Schilling 2003a]
- 0.094 mM for Gln-Glu-Asp-Leu-NH2 (pH 8.0, 30°C, 0.5 M KCl); Carica papaya [Schilling 2003a]
- 0.1 mM for Gln-Glu-Tyr-Phe-NH2 (pH 8.0, 30°C); Carica papaya [Schilling 2003a]
- 0.1 mM for Gln-Phe-Ala (protein version: shortened N-terminus, I73N/C369A, His-tagged, pH 8.0, 30°C, similar value with other protein versions); Homo sapiens [Stephan 2009]
- 0.1 mM for L-gamma-glutamylaniline (pH and temperature not specified in the publication); Oryctolagus cuniculus [Bowser 2013]
- 0.1 mM for QAAF (in 0.1 M MES, pH 6.0, temperature not specified in the publication); Zymomonas mobilis [Carrillo 2010]
- 0.1 mM for QARA (in 0.1 M MES, pH 7.5, temperature not specified in the publication); Myxococcus xanthus [Carrillo 2010]
- 0.1 mM for QGGG (in 0.1 M MES, pH 7.5, temperature not specified in the publication); Myxococcus xanthus [Carrillo 2010]
- 0.101 mM for Gln-Tyr-Ala (pH 8.0, 30°C); Homo sapiens [Schilling 2003a]
- 0.101 mM for Gln-Tyr-Ala-OH (30°C, recombinant enzyme, expressed in Pichia pastoris); Homo sapiens [Schilling 2002]
- 0.102 mM for Gln-Glu-Ala-Ala-NH2 (pH 8.0, 30°C); Carica papaya [Schilling 2003a]
- 0.102 mM for Gln-Gly-Pro (protein expressed in Pichia pastoris, pH 8.0, 30°C); Mus musculus [Stephan 2009]
- 0.103 mM for Gln-Glu-Tyr-NH2 (pH 8.0, 30°C); Carica papaya [Schilling 2003a]
- 0.105 mM for H-Gln-7-amido-4-methylcoumarin (pH 8.0, 30°C); Solanum tuberosum [Schilling 2007a]
- 0.105 mM for L-Gln-7-amido-4-methylcoumarin (pH 8.0, 30°C); Solanum tuberosum [Schilling 2007a]
- 0.106 mM for Gln-Glu (pH 8.0, 30°C); Carica papaya [Schilling 2003a]
- 0.106 mM for H-Gln-Phe-Ala-NH2 (pH 8.0, 30°C); Arabidopsis thaliana [Schilling 2007a]
- 0.106 mM for L-Gln-L-Phe-L-Ala-NH2 (pH 8.0, 30°C); Arabidopsis thaliana [Schilling 2007a]
- 0.107 mM for Gln-Glu-Asp-Leu-NH2 (pH 8.0, 30°C); Carica papaya [Schilling 2003a]
- 0.11 mM for Gln-Gln (protein version: shortened N-terminus, I73N/C369A, His-tagged, pH 8.0, 30°C, similar value with other protein versions); Homo sapiens [Stephan 2009]
- 0.111 mM for Gln-Phe-Ala-NH2 (pH 8.0, 30°C); Carica papaya [Schilling 2003a]
- 0.113 mM for Gln-Glu-Tyr-Ala-NH2 (pH 8.0, 30°C); Carica papaya [Schilling 2003a]
- 0.115 mM for H-Gln-Gln-OH (pH 8.0, 30°C); Homo sapiens [Cynis 2008b]
- 0.118 mM for Gln-Lys-Arg-Leu-NH2 (pH 8.0, 30°C); Carica papaya [Schilling 2003a]
- 0.12 mM for Gln-Val; Carica papaya [Gololobov 1996]
- 0.12 mM for L-gamma-glutamylneohexylamine (pH and temperature not specified in the publication); Oryctolagus cuniculus [Bowser 2013]
- 0.121 mM for L-Gln-2-naphthylamide (wild type enzyme, at pH 7.0 at 25°C); Xanthomonas campestris [Huang 2010]
- 0.123 mM for Gln-Arg-Gly-Ile-NH2 (pH 8.0, 30°C); Carica papaya [Schilling 2003a]
- 0.124 mM for Gln-Arg-Tyr-Phe-NH2 (pH 8.0, 30°C); Carica papaya [Schilling 2003a]
- 0.125 mM for Gln-2-naphthylamide (pH 8.0, 25°C, mutant enzyme D248A); Homo sapiens [Huang 2008]
- 0.128 mM for H-Gln-Phe-Ala-OH (30°C, isoDromeQC); Drosophila melanogaster [Schilling 2007b]
- 0.1293 mM for H-Gln-Val-Ala-OH (30°C, isoDromeQC); Drosophila melanogaster [Schilling 2007b]
- 0.13 mM for Gln-Gly-Pro (pH 8.0, 30°C); Homo sapiens [Schilling 2003a]
- 0.132 mM for L-Gln-L-Thr-L-Ala; Bos taurus [Fischer 1987]
- 0.135 mM for Gln-Ser-Tyr-Phe-NH2 (pH 8.0, 30°C); Carica papaya [Schilling 2003a]
- 0.14 mM for H-Gln-Val-Ala-OH (30°C); Drosophila melanogaster [Schilling 2007b]
- 0.14 mM for L-gamma-glutamyl-(+)-3-aminobutyric acid (pH and temperature not specified in the publication); Oryctolagus cuniculus [Bowser 2013]
- 0.143 mM for Gln-Ala (pH 8.0, 30°C, 0.5 M KCl); Carica papaya [Schilling 2003a]
- 0.143 mM for Gln-Arg-Gly-Ile-NH2 (pH 8.0, 30°C); Homo sapiens [Schilling 2003a]
- 0.148 mM for Gln-Gln (pH 8.0, 30°C); Homo sapiens [Schilling 2003a]
- 0.148 mM for Gln-Gln-OH (30°C, recombinant enzyme, expressed in Pichia pastoris); Homo sapiens [Schilling 2002]
- 0.149 mM for Gln-Pro-Tyr-Phe-NH2 (pH 8.0, 30°C); Carica papaya [Schilling 2003a]
- 0.15 mM for H-Gln-beta-naphthylamide (30°C, isoDromeQC); Drosophila melanogaster [Schilling 2007b]
- 0.15 mM for L-Gln-L-Gln (pH 8.0, 30°C); Mus musculus [Schilling 2005]
- 0.151 mM for [Gln1]-fertilization promoting peptide (pH 8.0, 30°C); Carica papaya [Schilling 2003a]
- 0.151 mM for L-Gln-tert-butyl ester (pH 8.0, 30°C); Arabidopsis thaliana [Schilling 2007a]
- 0.153 mM for Gln-Asn-Gly-Ile-NH2 (pH 8.0, 30°C); Carica papaya [Schilling 2003a]
- 0.153 mM for Gln-Tyr-Ala-OH (37°C, recombinant enzyme, expressed in Pichia pastoris); Homo sapiens [Schilling 2002]
- 0.155 mM for Gln(3)-amyloid-beta peptide 3-11 amide (pH 6.0, 30°C, 1% DMSO); Homo sapiens [Schilling 2004]
- 0.158 mM for Gln-Ala (pH 8.0, 30°C); Carica papaya [Schilling 2003a]
- 0.16 mM for Gln-Gly (protein expressed in Pichia pastoris, pH 8.0, 30°C); Mus musculus [Stephan 2009]
- 0.16 mM for L-Gln-L-Thr-Gly-L-Ile-NH2 (pH 8.0, 30°C); Mus musculus [Schilling 2005]
- 0.16 mM for QEDL (protein expressed in Pichia pastoris, pH 8.0, 30°C); Mus musculus [Stephan 2009]
- 0.16 mM for QEDL (protein version: shortened N-terminus, I73N/C369A, His-tagged, pH 8.0, 30°C, similar value with other protein versions); Homo sapiens [Stephan 2009]
- 0.161 mM for Gln-2-naphthylamide (pH 8.0, 25°C, mutant enzyme H319L); Homo sapiens [Huang 2008]
- 0.162 mM for Gln(3)-amyloid-beta peptide 3-21 amide (pH 6.0, 30°C, 1% DMSO); Homo sapiens [Schilling 2004]
- 0.164 mM for Gln-Ala-Ala-NH2 (pH 8.0, 30°Cl); Carica papaya [Schilling 2003a]
- 0.17 mM for Gln-Glu; Carica papaya [Gololobov 1996]
- 0.17 mM for H-Gln-beta-naphthylamide (30°C); Drosophila melanogaster [Schilling 2007b]
- 0.17 mM for L-Gln-Gly-L-Pro (pH 8.0, 30°C); Mus musculus [Schilling 2005]
- 0.172 mM for Gln-Asn-Gly-Ile-NH2 (pH 8.0, 30°C); Homo sapiens [Schilling 2003a]
- 0.174 mM for Gln-2-naphthylamide (pH 8.0, 25°C, mutant enzyme S160A); Homo sapiens [Huang 2008]
- 0.19 mM for S-(cyclohexylamine)-L-cysteine (pH and temperature not specified in the publication); Oryctolagus cuniculus [Bowser 2013]
- 0.196 mM for Gln-Val (pH 8.0, 30°C); Homo sapiens [Schilling 2003a]
- 0.197 mM for Gln-Ala-Ala-Ala-Ala-NH2 (pH 8.0, 30°C); Carica papaya [Schilling 2003a]
- 0.2 mM for QAEA (in 0.1 M MES, pH 6.0, temperature not specified in the publication); Zymomonas mobilis [Carrillo 2010]
- 0.205 mM for L-glutaminyl-7-amido-4-methylcoumarin (30°C, isoDromeQC); Drosophila melanogaster [Schilling 2007b]
- 0.21 mM for Gln-Ala; Carica papaya [Gololobov 1996]
- 0.211 mM for Gln-Tyr (pH 8.0, 30°C); Homo sapiens [Schilling 2003a]
- 0.214 mM for H-Gln-Gly-Pro-OH (pH 8.0, 30°C); Homo sapiens [Cynis 2008b]
- 0.216 mM for Gln-Ala-Ala-Ser-Ala-Ala-NH2 (pH 8.0, 30°C); Carica papaya [Schilling 2003a]
- 0.22 mM for 2-amino-5-(cyclopropylamino)-5-oxopentanoic acid (pH and temperature not specified in the publication); Oryctolagus cuniculus [Bowser 2013]
- 0.223 mM for Gln-tert-butyl ester (pH 8.0, 30°C); Carica papaya [Schilling 2003a]
- 0.23 mM for Gln-Gly-Pro (protein version: shortened N-terminus, I73N/C369A, His-tagged, pH 8.0, 30°C, similar value with other protein versions); Homo sapiens [Stephan 2009]
- 0.232 mM for Gln-Ala (pH 8.0, 30°C); Homo sapiens [Schilling 2003a]
- 0.247 mM for Gln-Gly (pH 8.0, 30°C); Homo sapiens [Schilling 2003a]
- 0.247 mM for H-Gln-Ser-Tyr-Phe-NH2 (pH 8.0, 30°C); Solanum tuberosum [Schilling 2007a]
- 0.247 mM for L-Gln-L-Ser-L-Tyr-L-Phe-NH2 (pH 8.0, 30°C); Solanum tuberosum [Schilling 2007a]
- 0.25 mM for L-gamma-glutamyl-n-butylamine (pH and temperature not specified in the publication); Oryctolagus cuniculus [Bowser 2013]
- 0.254 mM for Gln-2-naphthylamide (pH 8.0, 25°C, mutant enzyme D305N); Homo sapiens [Huang 2008]
- 0.26 mM for Nepsilon-(L-gamma-glutamyl)-L-lysine (pH and temperature not specified in the publication); Oryctolagus cuniculus [Bowser 2013]
- 0.265 mM for H-Gln-Glu-OH (pH 8.0, 30°C); Arabidopsis thaliana [Schilling 2007a]
- 0.265 mM for L-Gln-L-Glu (pH 8.0, 30°C); Arabidopsis thaliana [Schilling 2007a]
- 0.27 mM for Nepsilon-(L-gamma-glutamyl)-D-lysine (pH and temperature not specified in the publication); Oryctolagus cuniculus [Bowser 2013]
- 0.272 mM for L-Gln-L-Val-L-Ala-NH2 (pH 8.0, 30°C); Solanum tuberosum [Schilling 2007a]
- 0.282 mM for H-Gln-Val-Ala-OH (pH 8.0, 30°C); Solanum tuberosum [Schilling 2007a]
- 0.294 mM for H-Gln-Ala-OH (pH 8.0, 30°C); Arabidopsis thaliana [Schilling 2007a]
- 0.294 mM for L-Gln-L-Ala (pH 8.0, 30°C); Arabidopsis thaliana [Schilling 2007a]
- 0.294 mM for L-Gln-tert-butyl ester (pH 8.0, 30°C); Solanum tuberosum [Schilling 2007a]
- 0.3 mM for L-Gln-7-amido-4-methylcoumarin (in 0.1 M MES, pH 6.0, temperature not specified in the publication); Zymomonas mobilis [Carrillo 2010]
- 0.31 mM for Gln-Gln-Gln; Carica papaya [Gololobov 1996]
- 0.31 mM for L-glutaminyl-7-amido-4-methylcoumarin (30°C); Drosophila melanogaster [Schilling 2007b]
- 0.32 mM for 2-amino-5-(cyclohexylamino)-5-oxopentanoic acid (pH and temperature not specified in the publication); Oryctolagus cuniculus [Bowser 2013]
- 0.32 mM for glutamine tert-butyl ester; Carica papaya [Gololobov 1996]
- 0.32 mM for L-gamma-glutamyl-n-propylamine (pH and temperature not specified in the publication); Oryctolagus cuniculus [Bowser 2013]
- 0.32 mM for L-Gln-L-Arg-Gly-L-Ile-NH2 (pH 8.0, 30°C); Mus musculus [Schilling 2005]
- 0.33 mM for Gln-2-naphthylamide (pH 8.0, 25°C, mutant enzyme D248Q); Homo sapiens [Huang 2008]
- 0.33 mM for H-Gln-Glu-Tyr-Ala-NH2 (pH 8.0, 30°C); Solanum tuberosum [Schilling 2007a]
- 0.33 mM for L-gamma-glutamyl-(+)-3-aminoisobutyric acid (pH and temperature not specified in the publication); Oryctolagus cuniculus [Bowser 2013]
- 0.33 mM for L-Gln-L-Glu-L-Tyr-L-Ala-NH2 (pH 8.0, 30°C); Solanum tuberosum [Schilling 2007a]
- 0.333 mM for Gln-Gly-Pro (pH 8.0, 30°C); Carica papaya [Schilling 2003a]
- 0.35 mM for H-Gln-Phe-Ala-OH (30°C); Drosophila melanogaster [Schilling 2007b]
- 0.357 mM for Gln-Ala (pH 8.0, 30°C, 0.5 M KCl); Homo sapiens [Schilling 2003a]
- 0.359 mM for Gln-Glu (pH 8.0, 30°C); Homo sapiens [Schilling 2003a]
- 0.36 mM for Gln-Gly (protein version: shortened N-terminus, I73N/C369A, His-tagged, pH 8.0, 30°C, similar value with other protein versions); Homo sapiens [Stephan 2009]
- 0.36 mM for L-gamma-glutamyl-ethylamine (pH and temperature not specified in the publication); Oryctolagus cuniculus [Bowser 2013]
- 0.36 mM for L-Gln-L-Asn-Gly-L-Ile-NH2 (pH 8.0, 30°C); Mus musculus [Schilling 2005]
- 0.379 mM for L-glutamine tert-butyl ester (pH 6.5); Carica papaya [Gololobov 1994]
- 0.38 mM for 2-amino-5-[(2-methylbutyl)amino]-5-oxopentanoic acid (pH and temperature not specified in the publication); Oryctolagus cuniculus [Bowser 2013]
- 0.38 mM for 2-amino-5-[[(2S)-2-methylbutyl]amino]-5-oxopentanoic acid (pH and temperature not specified in the publication); Oryctolagus cuniculus [Bowser 2013]
- 0.4 mM for L-Gln-2-naphthylamide (in 0.1 M MES, pH 6.0, temperature not specified in the publication); Zymomonas mobilis [Carrillo 2010]
- 0.4 mM for L-Gln-L-Ala (pH 8.0, 30°C); Mus musculus [Schilling 2005]
- 0.4 mM for L-glutamine tert-butyl ester (pH 6.75); Carica papaya [Gololobov 1994]
- 0.4 mM for QAAR (in 0.1 M MES, pH 7.5, temperature not specified in the publication); Myxococcus xanthus [Carrillo 2010]
- 0.401 mM for Gln-NH2 (pH 8.0, 30°C, 0.5 M KCl); Homo sapiens [Schilling 2003a]
- 0.409 mM for Gln-NH2 (30°C, recombinant enzyme, expressed in Pichia pastoris); Homo sapiens [Schilling 2002]
- 0.409 mM for Gln-NH2 (pH 8.0, 30°C); Homo sapiens [Schilling 2003a]
- 0.41 mM for H-Gln-Glu-Tyr-Phe-NH2 (pH 8.0, 30°C); Solanum tuberosum [Schilling 2007a]
- 0.41 mM for L-Gln-Gly (pH 8.0, 30°C); Mus musculus [Schilling 2005]
- 0.41 mM for L-Gln-L-Glu-L-Tyr-L-Phe-NH2 (pH 8.0, 30°C); Solanum tuberosum [Schilling 2007a]
- 0.42 mM for H-Gln-Glu-Ala-Phe-NH2 (30°C); Drosophila melanogaster [Schilling 2007b]
- 0.424 mM for H-Gln-Gly-OH (pH 8.0, 30°C); Homo sapiens [Cynis 2008b]
- 0.43 mM for L-glutamine tert-butyl ester (pH 7.45); Carica papaya [Gololobov 1994]
- 0.431 mM for Gln-2-naphthylamide (pH 8.0, 25°C, mutant enzyme D305E); Homo sapiens [Huang 2008]
- 0.433 mM for Gln-NH2 (pH 8.0, 30°C); Carica papaya [Schilling 2003a]
- 0.44 mM for 2-amino-5-oxo-5-[(2-phenylethyl)amino]pentanoic acid (pH and temperature not specified in the publication); Oryctolagus cuniculus [Bowser 2013]
- 0.44 mM for H-Gln-Phe-Ala-NH2 (pH 8.0, 30°C); Solanum tuberosum [Schilling 2007a]
- 0.44 mM for L-Gln-L-Phe-L-Ala-NH2 (pH 8.0, 30°C); Solanum tuberosum [Schilling 2007a]
- 0.44 mM for L-glutamine tert-butyl ester (pH 8.05); Carica papaya [Gololobov 1994]
- 0.446 mM for Gln-NH2 (pH 8.0, 30°C, 0.5 M KCl); Carica papaya [Schilling 2003a]
- 0.448 mM for H-Gln-Lys-Arg-Leu-NH2 (pH 8.0, 30°C); Solanum tuberosum [Schilling 2007a]
- 0.448 mM for L-Gln-L-Lys-L-Arg-L-Leu-NH2 (pH 8.0, 30°C); Solanum tuberosum [Schilling 2007a]
- 0.46 mM for L-glutamine tert-butyl ester (pH 7.0 or pH 8.6); Carica papaya [Gololobov 1994]
- 0.47 mM for Gln-Glu (protein expressed in Pichia pastoris, pH 8.0, 30°C); Mus musculus [Stephan 2009]
- 0.48 mM for H-Gln-NH2 (pH 8.0, 30°C); Arabidopsis thaliana [Schilling 2007a]
- 0.48 mM for L-Gln-NH2 (pH 8.0, 30°C); Arabidopsis thaliana [Schilling 2007a]
- 0.487 mM for H-Gln-Asp-Glu-Leu-NH2 (pH 8.0, 30°C); Arabidopsis thaliana [Schilling 2007a]
- 0.487 mM for H-Gln-Gln-OH (pH 8.0, 30°C); Solanum tuberosum [Schilling 2007a]
- 0.487 mM for L-Gln-L-Asp-L-Glu-L-Leu-NH2 (pH 8.0, 30°C); Arabidopsis thaliana [Schilling 2007a]
- 0.487 mM for L-Gln-L-Gln (pH 8.0, 30°C); Solanum tuberosum [Schilling 2007a]
- 0.5 mM for L-Gln-2-naphthylamide (in 0.1 M MES, pH 7.5, temperature not specified in the publication); Myxococcus xanthus [Carrillo 2010]
- 0.53 mM for Gln-Gln-Gln; Homo sapiens [Song 1994]
- 0.55 mM for L-glutamine tert-butyl ester (pH 6.2); Carica papaya [Gololobov 1994]
- 0.56 mM for L-gamma-glutamylbenzylamine (pH and temperature not specified in the publication); Oryctolagus cuniculus [Bowser 2013]
- 0.59 mM for Gln-Gln (pH 8.0, mutant enzyme W207F); Homo sapiens [Huang 2005a]
- 0.59-1 mM for H-Gln-Gly-Pro-OH (pH 8.0, 30°C); Arabidopsis thaliana [Schilling 2007a]
- 0.59-1 mM for L-Gln-Gly-L-Pro (pH 8.0, 30°C); Arabidopsis thaliana [Schilling 2007a]
- 0.6 mM for Gln-Gln; Homo sapiens [Huang 2005b]
- 0.6 mM for L-glutamine tert-butyl ester (pH 9.0); Carica papaya [Gololobov 1994]
- 0.607 mM for Gln-Glu (pH 8.0, 30°C, 0.5 M KCl); Homo sapiens [Schilling 2003a]
- 0.61 mM for Gln-Glu (protein version: shortened N-terminus, I73N/C369A, His-tagged, pH 8.0, 30°C, similar value with other protein versions); Homo sapiens [Stephan 2009]
- 0.61 mM for L-gamma-glutamylneopentylamine (pH and temperature not specified in the publication); Oryctolagus cuniculus [Bowser 2013]
- 0.615 mM for Gln-2-naphthylamide (pH 8.0, 25°C, mutant enzyme S160G); Homo sapiens [Huang 2008]
- 0.62 mM for L-glutamine tert-butyl ester (pH 6.3); Carica papaya [Gololobov 1994]
- 0.63 mM for Gln-Gln (pH 8.0, wild-type enzyme); Homo sapiens [Huang 2005a]
- 0.64 mM for Gln-Gln; Homo sapiens [Song 1994]
- 0.641 mM for Gln-Gly (pH 8.0, 30°C); Carica papaya [Schilling 2003a]
- 0.68 mM for H-Gln-Glu-Ala-Phe-NH2 (30°C, isoDromeQC); Drosophila melanogaster [Schilling 2007b]
- 0.69 mM for 2-amino-5-oxo-5-(propan-2-ylamino)pentanoic acid (pH and temperature not specified in the publication); Oryctolagus cuniculus [Bowser 2013]
- 0.7 mM for Gln-Gln; Homo sapiens [Booth 2003]
- 0.7 mM for QAEA (in 0.1 M MES, pH 7.5, temperature not specified in the publication); Myxococcus xanthus [Carrillo 2010]
- 0.705 mM for H-Gln-Glu-OH (pH 8.0, 30°C); Homo sapiens [Cynis 2008b]
- 0.72 mM for H-Gln-Tyr-Ala-OH (30°C, isoDromeQC); Drosophila melanogaster [Schilling 2007b]
- 0.736 mM for Gln-2-naphthylamide (pH 8.0, 25°C, mutant enzyme E201D); Homo sapiens [Huang 2008]
- 0.742 mM for H-Gln-Glu-Ala-Phe-NH2 (pH 8.0, 30°C); Solanum tuberosum [Schilling 2007a]
- 0.742 mM for L-Gln-L-Glu-L-Ala-L-Phe-NH2 (pH 8.0, 30°C); Solanum tuberosum [Schilling 2007a]
- 0.76 mM for Gln-Gln (pH 8.0, mutant enzyme R54W); Homo sapiens [Huang 2005a]
- 0.79 mM for Gln-Gln (pH 7.0, wild-type enzyme); Homo sapiens [Huang 2005a]
- 0.8 mM for L-Gln-L-Glu (pH 8.0, 30°C); Mus musculus [Schilling 2005]
- 0.8 mM for QAAF (in 0.1 M MES, pH 7.5, temperature not specified in the publication); Myxococcus xanthus [Carrillo 2010]
- 0.82 mM for Gln-Gln (pH 8.0, mutant enzyme F146A); Homo sapiens [Huang 2005a]
- 0.9 mM for Gln-Gln (pH 7.5, wild-type enzyme); Homo sapiens [Huang 2005a]
- 0.9 mM for Gln-Gln (pH 8.5, wild-type enzyme); Homo sapiens [Huang 2005a]
- 0.9 mM for L-glutamine tert-butyl ester (pH 9.55); Carica papaya [Gololobov 1994]
- 0.9 mM for QRAA (in 0.1 M MES, pH 7.5, temperature not specified in the publication); Myxococcus xanthus [Carrillo 2010]
- 0.91 mM for L-gamma-glutamyl-beta-alanine (pH and temperature not specified in the publication); Oryctolagus cuniculus [Bowser 2013]
- 0.94 mM for H-Gln-Gln-OH (30°C, isoDromeQC); Drosophila melanogaster [Schilling 2007b]
- 1 mM for L-Gln-tert-butyl ester (in 0.1 M MES, pH 7.5, temperature not specified in the publication); Myxococcus xanthus [Carrillo 2010]
- 1 mM for QEAA (in 0.1 M MES, pH 7.5, temperature not specified in the publication); Myxococcus xanthus [Carrillo 2010]
- 1.1 mM for Gln-2-naphthylamide (pH 8.0, 25°C, mutant enzyme D305A); Homo sapiens [Huang 2008]
- 1.1 mM for Gln-Gly; Carica papaya [Gololobov 1996]
- 1.1 mM for Gln-NH2 (wild-type enzyme); Homo sapiens [Bateman 2001]
- 1.1 mM for H-Gln-Gly-OH (pH 8.0, 30°C); Arabidopsis thaliana [Schilling 2007a]
- 1.1 mM for L-Gln-Gly (pH 8.0, 30°C); Arabidopsis thaliana [Schilling 2007a]
- 1.1 mM for QAAE (in 0.1 M MES, pH 7.5, temperature not specified in the publication); Myxococcus xanthus [Carrillo 2010]
- 1.1 mM for QEAA (in 0.1 M MES, pH 6.0, temperature not specified in the publication); Zymomonas mobilis [Carrillo 2010]
- 1.16 mM for Gln-Gln (pH 8.0, mutant enzyme Q304L); Homo sapiens [Huang 2005a]
- 1.17 mM for H-Gln-Gly-Pro-OH (30°C, isoDromeQC); Drosophila melanogaster [Schilling 2007b]
- 1.235 mM for Gln-tert-butyl ester (pH 8.0, 30°C); Homo sapiens [Schilling 2003a]
- 1.24 mM for 2-amino-5-(butan-2-ylamino)-5-oxopentanoic acid (pH and temperature not specified in the publication); Oryctolagus cuniculus [Bowser 2013]
- 1.3 mM for Gln-Ala; Homo sapiens [Song 1994]
- 1.3 mM for Gln-NH2; Carica papaya [Gololobov 1996]
- 1.3 mM for L-glutamine tert-butyl ester (pH 9.95); Carica papaya [Gololobov 1994]
- 1.4 mM for Gln-NH2; Homo sapiens [Booth 2003]
- 1.47 mM for Gln-Gln (pH 8.0, mutant enzyme K144A); Homo sapiens [Huang 2005a]
- 1.5 mM for H-Gln-Gln-OH (30°C); Drosophila melanogaster [Schilling 2007b]
- 1.6 mM for QAAE (in 0.1 M MES, pH 6.0, temperature not specified in the publication); Zymomonas mobilis [Carrillo 2010]
- 1.62 mM for 2-amino-5-[(2S)-butan-2-ylamino]-5-oxopentanoic acid (pH and temperature not specified in the publication); Oryctolagus cuniculus [Bowser 2013]
- 1.74 mM for L-Gln-L-Asp-L-Glu-L-Leu-NH2 (pH 8.0, 30°C); Solanum tuberosum [Schilling 2007a]
- 1.748 mM for H-Gln-Asp-Glu-Leu-NH2 (pH 8.0, 30°C); Solanum tuberosum [Schilling 2007a]
- 1.77 mM for Gln-Gln (pH 8.0, mutant enzyme W207L); Homo sapiens [Huang 2005a]
- 1.791 mM for H-Gln-Gly-Pro-OH (pH 8.0, 30°C); Solanum tuberosum [Schilling 2007a]
- 1.791 mM for L-Gln-Gly-L-Pro (pH 8.0, 30°C); Solanum tuberosum [Schilling 2007a]
- 1.838 mM for H-Gln-Ala-OH (pH 8.0, 30°C); Solanum tuberosum [Schilling 2007a]
- 1.838 mM for L-Gln-L-Ala (pH 8.0, 30°C); Solanum tuberosum [Schilling 2007a]
- 1.88 mM for Gln-Gly; Homo sapiens [Song 1994]
- 1.9 mM for L-gamma-glutamylglycine (pH and temperature not specified in the publication); Oryctolagus cuniculus [Bowser 2013]
- 1.9 mM for QFAA (in 0.1 M MES, pH 7.5, temperature not specified in the publication); Myxococcus xanthus [Carrillo 2010]
- 12.62 mM for Gln-Gln (pH 8.0, mutant enzyme E201D); Homo sapiens [Huang 2005a]
- 16 mM for Gln; Carica papaya [Gololobov 1996]
- 18.89 mM for Gln-Pro-Tyr-Phe-NH2 (pH 8.0, 30°C); Homo sapiens [Schilling 2003a]
- 2.048 mM for H-Gln-NH2 (pH 8.0, 30°C); Solanum tuberosum [Schilling 2007a]
- 2.048 mM for L-Gln-NH2 (pH 8.0, 30°C); Solanum tuberosum [Schilling 2007a]
- 2.06 mM for Gln-Gln (pH 8.8, wild-type enzyme); Homo sapiens [Huang 2005a]
- 2.1 mM for QAFA (in 0.1 M MES, pH 6.0, temperature not specified in the publication); Zymomonas mobilis [Carrillo 2010]
- 2.3 mM for H-Gln-Asp-Glu-Leu-NH2 (30°C); Drosophila melanogaster [Schilling 2007b]
- 2.4 mM for H-Gln-Gly-OH (30°C, isoDromeQC); Drosophila melanogaster [Schilling 2007b]
- 2.4 mM for L-Gln-L-Glu (in 0.1 M MES, pH 7.5, temperature not specified in the publication); Myxococcus xanthus [Carrillo 2010]
- 2.5 mM for QAFA (in 0.1 M MES, pH 7.5, temperature not specified in the publication); Myxococcus xanthus [Carrillo 2010]
- 2.516 mM for H-Gln-Glu-OH (pH 8.0, 30°C); Solanum tuberosum [Schilling 2007a]
- 2.516 mM for L-Gln-L-Glu (pH 8.0, 30°C); Solanum tuberosum [Schilling 2007a]
- 2.64 mM for H-Gln-Gly-OH (pH 8.0, 30°C); Solanum tuberosum [Schilling 2007a]
- 2.64 mM for L-Gln-Gly (pH 8.0, 30°C); Solanum tuberosum [Schilling 2007a]
- 2.7 mM for L-Gln-amide (in 0.1 M MES, pH 7.5, temperature not specified in the publication); Myxococcus xanthus [Carrillo 2010]
- 2.8 mM for H-Gln-Ala-OH (30°C, isoDromeQC); Drosophila melanogaster [Schilling 2007b]
- 2.9 mM for L-Gln-amide (in 0.1 M MES, pH 6.0, temperature not specified in the publication); Zymomonas mobilis [Carrillo 2010]
- 2.9 mM for QRAA (in 0.1 M MES, pH 6.0, temperature not specified in the publication); Zymomonas mobilis [Carrillo 2010]
- 20 mM for O-(n-butylcarbamyl)-L-serine (pH and temperature not specified in the publication); Oryctolagus cuniculus [Bowser 2013]
- 20.4 mM for L-Gln-L-Gln (in 0.1 M MES, pH 6.0, temperature not specified in the publication); Zymomonas mobilis [Carrillo 2010]
- 24.4 mM for QARA (in 0.1 M MES, pH 6.0, temperature not specified in the publication); Zymomonas mobilis [Carrillo 2010]
- 29.5 mM for H-Gln-Glu-OH (30°C); Drosophila melanogaster [Schilling 2007b]
- 29.53 mM for Gln-Gln (pH 8.0, mutant enzyme W329A); Homo sapiens [Huang 2005a]
- 3.5 mM for QFAA (in 0.1 M MES, pH 6.0, temperature not specified in the publication); Zymomonas mobilis [Carrillo 2010]
- 3.8 mM for L-Gln-Gly (in 0.1 M MES, pH 6.0, temperature not specified in the publication); Zymomonas mobilis [Carrillo 2010]
- 4.1 mM for Gln-tert-butyl ester; Homo sapiens [Huang 2005b]
- 4.1 mM for H-Gln-Gly-Pro-OH (30°C); Drosophila melanogaster [Schilling 2007b]
- 4.2 mM for L-Gln-L-Glu (in 0.1 M MES, pH 6.0, temperature not specified in the publication); Zymomonas mobilis [Carrillo 2010]
- 4.3 mM for Gln-NH2 (mutant enzyme H307Q); Homo sapiens [Bateman 2001]
- 4.6 mM for EFRHHDSGYE-NH2; Homo sapiens [Seifert 2009]
- 4.67 mM for Gln-Gln (pH 8.0, mutant enzyme F325A); Homo sapiens [Huang 2005a]
- 4.9 mM for Gln-NH2 (mutant enzyme H319Q); Homo sapiens [Bateman 2001]
- 5 mM for H-Gln-Ala-OH (30°C); Drosophila melanogaster [Schilling 2007b]
- 5.6 mM for QGGG (in 0.1 M MES, pH 6.0, temperature not specified in the publication); Zymomonas mobilis [Carrillo 2010]
- 6 mM for EFRH-NH2 (at pH 6.5, 10times higher compared to KM-value of Gln substrate); Homo sapiens [Seifert 2009]
- 6.5 mM for L-Gln-L-Gln (in 0.1 M MES, pH 7.5, temperature not specified in the publication); Myxococcus xanthus [Carrillo 2010]
- 6.7 mM for Gln-tert-butyl ester; Homo sapiens [Booth 2003]
- 7.1 mM for H-Gln-Gly-OH (30°C); Drosophila melanogaster [Schilling 2007b]
- 7.15 mM for Gln-NH2; Homo sapiens [Song 1994]

Enzyme: EC 2.3.2.5: glutaminyl-peptide cyclotransferase.

References:
[Fischer 1987] Fischer, W.H.; Spiess, J. Identification of a mammalian glutaminyl cyclase converting glutaminyl into pyroglutamyl peptides (1987), Proc. Natl. Acad. Sci. USA, 84, 3628-3632.
[Gololobov 1994] Gololobov, M.Y.; Song, I.; Wang, W.; Bateman, R.C.M. Steady-state kinetics of glutamine cyclotransferase (1994), Arch. Biochem. Biophys., 309, 300-307.
[Gololobov 1996] Gololobov, M.Y.; Wang, W.; Bateman, R.C., Jr. Substrate and inhibitor specificity of glutamine cyclotransferase (QC) (1996), Biol. Chem. Hoppe-Seyler, 377, 395-398.
[Song 1994] Song, I.; Chuang, C.Z.; Bateman, J.R.C. Molecular cloning, sequence analysis and expression of human pituitary glutaminyl cyclase (1994), J. Mol. Endocrinol., 13, 77-86.
[Bateman 2001] Bateman, R.C., Jr.; Temple, J.S.; Misquitta, S.A.; Booth, R.E. Evidence for essential histidines in human pituitary glutaminyl cyclase (2001), Biochemistry, 40, 11246-11250.
[Schilling 2002] Schilling, S.; Hoffmann, T.; Rosche, F.; Manhart, S.; Wasternack, C.; Demuth, H.U. Heterologous expression and characterization of human glutaminyl cyclase: evidence for a disulfide bond with importance for catalytic activity (2002), Biochemistry, 41, 10849-10857.
[Schilling 2003a] Schilling, S.; Manhart, S.; Hoffmann, T.; Ludwig, H.H.; Wasternack, C.; Demuth, H.U. Substrate specificity of glutaminyl cyclases from plants and animals (2003), Biol. Chem., 384, 1583-1592.
[Schilling 2004] Schilling, S.; Hoffmann, T.; Manhart, S.; Hoffmann, M.; Demuth, H.U. Glutaminyl cyclases unfold glutamyl cyclase activity under mild acid conditions (2004), FEBS Lett., 563, 191-196.
[Huang 2005a] Huang, K.F.; Liu, Y.L.; Cheng, W.J.; Ko, T.P.; Wang, A.H. Crystal structures of human glutaminyl cyclase, an enzyme responsible for protein N-terminal pyroglutamate formation (2005), Proc. Natl. Acad. Sci. USA, 102, 13117-13122.
[Booth 2003] Booth, R.E.; Misquitta, S.A.; Bateman, R.C., Jr. Human pituitary glutaminyl cyclase: expression in insect cells and dye affinity purification (2003), Protein Expr. Purif., 32, 141-146.
[Huang 2005b] Huang, K.F.; Liu, Y.L.; Wang, A.H. Cloning, expression, characterization, and crystallization of a glutaminyl cyclase from human bone marrow: a single zinc metalloenzyme (2005), Protein Expr. Purif., 43, 65-72.
[Schilling 2005] Schilling, S.; Cynis, H.; von Bohlen, A.; Hoffmann, T.; Wermann, M.; Heiser, U.; Buchholz, M.; Zunkel, K.; Demuth, H.U. Isolation, catalytic properties, and competitive inhibitors of the zinc-dependent murine glutaminyl cyclase (2005), Biochemistry, 44, 13415-13424.
[Schilling 2007a] Schilling, S.; Stenzel, I.; von Bohlen, A.; Wermann, M.; Schulz, K.; Demuth, H.U.; Wasternack, C. Isolation and characterization of the glutaminyl cyclases from Solanum tuberosum and Arabidopsis thaliana: implications for physiological functions (2007), Biol. Chem., 388, 145-153.
[Huang 2008] Huang, K.F.; Wang, Y.R.; Chang, E.C.; Chou, T.L.; Wang, A.H. A conserved hydrogen-bond network in the catalytic centre of animal glutaminyl cyclases is critical for catalysis (2008), Biochem. J., 411, 181-190.
[Schilling 2007b] Schilling, S.; Lindner, C.; Koch, B.; Wermann, M.; Rahfeld, J.U.; von Bohlen, A.; Rudolph, T.; Reuter, G.; Demuth, H.U. Isolation and characterization of glutaminyl cyclases from Drosophila: evidence for enzyme forms with different subcellular localization (2007), Biochemistry, 46, 10921-10930.
[Cynis 2008b] Cynis, H.; Rahfeld, J.U.; Stephan, A.; Kehlen, A.; Koch, B.; Wermann, M.; Demuth, H.U.; Schilling, S. Isolation of an isoenzyme of human glutaminyl cyclase: retention in the Golgi complex suggests involvement in the protein maturation machinery (2008), J. Mol. Biol., 379, 966-980.
[Seifert 2009] Seifert, F.; Schulz, K.; Koch, B.; Manhart, S.; Demuth, H.U.; Schilling, S. Glutaminyl cyclases display significant catalytic proficiency for glutamyl substrates (2009), Biochemistry, 48, 11831-11833.
[Stephan 2009] Stephan, A.; Wermann, M.; Von Bohlen, A.; Koch, B.; Cynis, H.; Demuth, H.; Schilling, S. Mammalian glutaminyl cyclases and their isoenzymes have identical enzymatic characteristics (2009), FEBS J., 276, 6522-6536.
[Bowser 2013] Bowser, T.E.; Trawick, M.L. Probing the specificity of gamma-glutamylamine cyclotransferase: an enzyme involved in the metabolism of transglutaminase-catalyzed protein crosslinks (2013), Amino Acids, 44, 143-150.
[Carrillo 2010] Carrillo, D.R.; Parthier, C.; Jaenckel, N.; Grandke, J.; Stelter, M.; Schilling, S.; Boehme, M.; Neumann, P.; Wolf, R.; Demuth, H.U.; Stubbs, M.T.; Rahfeld, J.U. Kinetic and structural characterization of bacterial glutaminyl cyclases from Zymomonas mobilis and Myxococcus xanthus (2010), Biol. Chem., 391, 1419-1428.
[Huang 2010] Huang, W.L.; Wang, Y.R.; Ko, T.P.; Chia, C.Y.; Huang, K.F.; Wang, A.H. Crystal structure and functional analysis of the glutaminyl cyclase from Xanthomonas campestris (2010), J. Mol. Biol., 401, 374-388.
[Huang 2014] Huang, K.F.; Hsu, H.L.; Karim, S.; Wang, A.H. Structural and functional analyses of a glutaminyl cyclase from Ixodes scapularis reveal metal-independent catalysis and inhibitor binding (2014), Acta Crystallogr. Sect. D, 70, 789-801.
[Pozzi 2018] Pozzi, C.; Di Pisa, F.; Benvenuti, M.; Mangani, S. The structure of the human glutaminyl cyclase-SEN177 complex indicates routes for developing new potent inhibitors as possible agents for the treatment of neurological disorders (2018), J. Biol. Inorg. Chem., 23, 1219-1226 .